PDE4B-PDE4D complex
Homo sapiens, CORUM

Phosphodiesterases 4 (PDE4) act as proinflammatory enzymes via degradation of cAMP (PMID: 26806620).

Functions: 3',5'-cyclic-AMP phosphodiesterase activity; regulation of cAMP-mediated signaling
Disease: The overexpression of PDE4 isoforms in dermis and blood is involved in psoriasis (PMID: 31598889)
Drugs: By inhibiting PDE4, apremilast elevates intracellular cAMP levels and thus down-regulates the inflammatory response by modulating expression of a network of pro- and anti-inflammatory mediators implicated in psoriasis and psoriatic arthritis (PMID: 26806620). It normalizes gene expression of inflammatory mediators in human keratinocytes and reduces antigen-induced atopic dermatitis in mice (PMID: 31598889). Amlexanox is recognized as a non-selective inhibitor of PDE4B (PMID: 38631990). It bound directly to phosphodiesterase PDE4B to inhibit its activity. The anti-inflammatory effects of amlexanox could be abolished by the application of cAMP antagonist or PDE4B siRNA (PMID: 32504661).
Cell line: HEK293 cells, HCT116 cells
Purification: far western blotting; mass spectrometry studies of complexes; flag tag
Reference: PMID 33961781

Subunits (2):
- PDE4B (phosphodiesterase 4B): 3',5'-cyclic-AMP phosphodiesterase 4B
- PDE4D (phosphodiesterase 4D): 3',5'-cyclic-AMP phosphodiesterase 4D
